Phosphoglycerate kinase (gene PGK, UniProt Q5PJI6, HMDBP13020)

Organism: Salmonella enterica subsp. enterica serovar Paratyphi A str. ATCC 9150
EC: 2.7.2.3
Domains: PGK (PF00162)

Pathways:
Biosynthesis of amino acids (map01230); Biosynthesis of secondary metabolites (map01110); Carbon metabolism (map01200); glycolysis; Glycolysis / Gluconeogenesis (map00010); Microbial metabolism in diverse environments (map01120)

Gene Ontology:
Biological process: glycolysis
Cellular component: cytoplasm
Molecular function: ATP binding; phosphoglycerate kinase activity

References:
PMID 15531882